TGIF1 (TGFB-induced factor homeobox 1)
Signalling relations curated in SPIKE. Organism: Homo sapiens.

Interacts with: PML [PMID 18511908]; MED31 (IP) [PMID 16169070]; FOXH1 [PMID 10199400]; CTBP1 (IP) [PMID 10995736, 16713569]; MKKS (Y2H) [PMID 17145710]; RIF1 (Y2H) [PMID 17145710]; LGALS8 [PMID 18511908]; LRIF1 (Y2H) [PMID 16169070]; EEF1A1 (IP) [PMID 16169070]; CCR5 (Y2H) [PMID 17145710]; CTBP2 (IP) [PMID 16189514, 16713569]; STK16 (Y2H) [PMID 17145710, 17353931]; SDAD1 (Y2H) [PMID 17145710]; SMAD2 [PMID 10199400]